Unc13c (MGI:MGI:2149021)
Organism: Mus musculus
Type: Gene Ontology causal activity model

Annotated activities:
- Unc13c acts causally upstream of or within chemical synaptic transmission (occurs in cerebellum Purkinje cell layer) [mutant phenotype: PMID 11150314]
- Unc13c has non-kinase phorbol ester receptor activity [author statement supported by traceable reference: PMID 11150314]